# Inner membrane protein YgaP (ygaP, b2668, UniProt P55734)

Organism: Escherichia coli K-12 MG1655
EC: 2.8.1.1
General function: plasma membrane

## Reactions
Cyanide + Thiosulfate => Thiocyanate + Sulfite + Hydrogen ion

## Metabolites
Cyanide; Hydrogen cyanide; Hydrogen ion; Sulfite; Thiocyanate; Thiosulfate

## Gene Ontology
Function: integral component of membrane; plasma membrane